Organism: Escherichia coli K-12 MG1655
Source: EcoCyc 27.1

Reactions in order:
1. (S)-(+)-allantoin [out] + H+ [out] => (S)-(+)-allantoin [in] + H+ [in] (location: inner membrane (sensu Gram-negative Bacteria))
   enzyme: allantoin transporter, encoded by allW (b0511); activated by allantoinase; evidence: experimental, PMID 37147430
2. (S)-(+)-allantoin + H2O => H+ + allantoate (EC 3.5.2.5)
   enzyme: allantoinase, encoded by allB (b0512); cofactors: Zn2+, Co2+; inhibited by Cu2+, L-dithiothreitol (competitive); Km (S)-(+)-allantoin 28600 µM, (S)-(+)-allantoin 37500 µM, (S)-(+)-allantoin 5500 µM, (S)-(+)-allantoin 6200 µM, (S)-(+)-allantoin 7300 µM, (S)-(+)-allantoin 9600 µM, (S)-(+)-allantoin 19500 µM, (S)-(+)-allantoin 79900 µM, (S)-(+)-allantoin 17000 µM; evidence: experimental, PMID 10601204, 11092864, 12486048, 19248789. Note: Either Zn2+ or Co2+ can fulfill the cofactor requirement of the enzyme. The Zn2+-supplemented enzyme is selective for the S isomer of allantoin [PMID 12486048, 19248789], while the Co2+-supplemented enzyme can also hydrolyze the R isomer at a slower rate. The kinetic properties of the enzyme change significantly with the metal cofactor. Values for the Zn2+-supplemented enzyme are reported below, since it likely represents the in vivo form [PMID 12486048].
3. 2 H+ + allantoate + H2O => S-ureidoglycine + ammonium + CO2 (EC 3.5.3.9)
   enzyme: allantoate amidohydrolase, encoded by allC (b0516); cofactors: Mn2+; evidence: experimental, PMID 10601204, 20038185, 19935661
4. S-ureidoglycine + H2O => S-ureidoglycolate + ammonium (EC 3.5.3.26)
   enzyme: (S)-ureidoglycine aminohydrolase, encoded by allE (b0515); cofactors: Mn2+; evidence: experimental, PMID 20038185

Genes (4): allW, allB, allC, allE

The pathway described above is: allantoin degradation to ureidoglycolate II (ammonia producing)

Identifier: PWY-5698
Pathway class: Allantoin Degradation
Part of: allantoin degradation IV (anaerobic); allantoin degradation to glyoxylate III
Evidence: experimental

Summary:
(S)-(+)-allantoin is a common product of purine degradation. E. coli is able to utilize allantoin as the sole source of nitrogen under anaerobic conditions [PMID 10601204]. Many organisms that degrade (S)-(+)-allantoin do so with the concomitant production of ammonia. Following (S)-(+)-allantoin ring opening by allantoinase, there are two immediate steps in which ammonia is formed - the conversion of allantoate to S-ureidoglycine, and the conversion of the latter to S-ureidoglycolate [PMID 10601204, 19935661, 20038185]. 

Radio-labelled carbon experiments indicated the presence of a uricase that catalyses degradation of urate to S-allantoin, but no such enzyme has been detected in E. coli [PMID 10986234]. However, a pathway of urate conversion to allantoin I has been discovered in other organisms.
